ZCCHC9 (Homo sapiens): relations recorded in Comparative Toxicogenomics Database
This database curates links between chemicals and genes. Its gene-to-gene pairs are inferred by rule, often only because both genes are linked to the same chemical, so the cited papers may not show a direct effect.

ZCCHC9 is affected by (-)-epigallocatechin 3-gallate [PMID 22079256]; 2-methylcholine [PMID 21179406]; CGP 52608 [PMID 28238834]; Delta(9)-tetrahydrocannabinol [PMID 29691375]; Gold [PMID 25523186]; Lactic Acid [PMID 30851411]; Nicotine [PMID 16949557]; aflatoxin B1 [PMID 19770486, 27153756]; bisphenol A [PMID 36232920]; cadmium dichloride [PMID 26472689]; cyclosporin A [PMID 20106945, 25562108]; dicrotophos [PMID 28302478]; doxorubicin [PMID 29803840]; hydrogen peroxide [PMID 20044591]; potassium chromate [PMID 22079256]; ribonucleotide; sunitinib [PMID 31533062]; valproic acid [PMID 25979313].
ZCCHC9 is in a complex with RORA.